Pathway: tRNA modification
Organism: Paraburkholderia xenovorans (strain LB400)

Class: tRNA modification

Member: tRNA-cytidine(32) 2-sulfurtransferase, gene ttcA (Bxeno_A4187), UniProt Q13T64, EC 2.8.1.-
  cytidine(32) in tRNA + S-sulfanyl-L-cysteinyl-[cysteine desulfurase] + AH2 + ATP => 2-thiocytidine(32) in tRNA + L-cysteinyl-[cysteine desulfurase] + A + AMP + diphosphate + H(+) [RHEA:57048]
  Cofactors: Mg(2+), [4Fe-4S] cluster
  Location: Cytoplasm
  Function: Catalyzes the ATP-dependent 2-thiolation of cytidine in position 32 of tRNA, to form 2-thiocytidine (s(2)C32). The sulfur atoms are provided by the cysteine/cysteine desulfurase (IscS) system.
  Evidence for the pathway: by sequence model
